# ASF1B
Type: protein
Organism: Homo sapiens
Identifier: Q9NVP2
Protein name: Histone chaperone ASF1B

Curated causal relations that act on it:
TLK2 (Serine/threonine-protein kinase tousled-like 2) acts, with unknown effect, on ASF1B by phosphorylation at Ser198 (PGLLPENsMDCI).
  Evidence (PMID 20016786; Homo sapiens): We found that only S192A in hASF1a and S198A in hASF1b significantly affected phosphorylation by hTLK2   hASF1b stability does not appear to depend on phosphorylation by TLKs, but recently it has been shown that hASF1b transcription is controlled by the cell-cycle regulated E2F transcription factors